Reactions and enzymes of one metabolic pathway
1. (S)-4-Hydroxymandelonitrile = cyanide + 4-hydroxybenzaldehyde
   enzyme: hydroxymandelonitrile lyase (EC 4.1.2.11); (S)-hydroxynitrile lyase (EC 4.1.2.47)
   note: natural substrates
   ids: KEGG R02676; MetaCyc HYDROXYMANDELONITRILE-LYASE-RXN; BRENDA BR342
2. dhurrin + H2O = 4-hydroxy-(S)-mandelonitrile + beta-D-glucose
   enzyme:  (EC 3.2.1); beta-glucosidase (EC 3.2.1.21) [Homo sapiens GBA3; Escherichia coli K-12 bglX; Arabidopsis thaliana BGLU1, BGLU2, BGLU3, BGLU4, BGLU5, BGLU6, BGLU7, BGLU8, BGLU9, BGLU10, BGLU11, BGLU12]
   note: natural substrates
   ids: MetaCyc RXN-9588; SABIO-RK 13111; BRENDA BS380588,BS447425
Gene names in square brackets are Swiss-Prot proteins with that EC number.

Pathway: dhurrin degradation (MetaCyc pathway; reactions matched in BKMS-react)